Curated chemical-gene interactions, Comparative Toxicogenomics Database
Organism: organism not stated

The compound binds to protein:
- DRD1 (PMID 16982285)

The compound results in increased activity of protein:
- HTR2B (PMID 18251828)

Interactions in context:
- the compound binds to and results in increased activity of DRD1 protein (PMID 11261747, 17356338)
- the compound binds to and results in increased activity of DRD2 protein (PMID 11261747, 17356338)
- the compound binds to and results in increased activity of DRD3 protein (PMID 17356338)
- the compound binds to and results in increased activity of HTR2B protein (PMID 17202450, 17706566)

Compound: Pergolide (MeSH D010479)
